GRHPR: innate immunity interactions
Curated in InnateDB. Organism: Homo sapiens.

- GRHPR interacts with POLR2F (transcriptional regulation; GRHPR dna). chromatin immunoprecipitation assay, lymphocyte, Burkitt lymphoma cell line, PMID 23994473